RPN12 (SGD:S000001948)
GO-CAM causal activity model. Organism: Saccharomyces cerevisiae S288C.

Annotated activities:
- RPN12 acts in ubiquitin-dependent protein catabolic process [PMID 10490625]
- RPN12 has no recorded molecular function [GO_REF:0000015]
Other statements:
- RPN12 (located in proteasome storage granule) [PMID 18504300]
- RPN12 (part of proteasome regulatory particle, lid subcomplex) [PMID 9741626]